Organism: Haemophilus influenzae (strain PittEE)

Sub-pathway: CDP-diacylglycerol from sn-glycerol 3-phosphate
Step 1 of 3: Glycerol-3-phosphate acyltransferase, gene plsB (CGSHiEE_08365), UniProt A5UDX7, EC 2.3.1.15
  sn-glycerol 3-phosphate + an acyl-CoA = a 1-acyl-sn-glycero-3-phosphate + CoA [RHEA:15325]
  Location: Cell inner membrane; Peripheral membrane protein; Cytoplasmic side
  Evidence for the pathway: by sequence model

Pathway: CDP-diacylglycerol biosynthesis (phospholipid metabolism) in Haemophilus influenzae (strain PittEE).
